KEGG pathway analysis of the differentially expressed genes in head and neck squamous cell carcinoma
Integrin α-5 as a potential biomarker of head and neck squamous cell carcinoma. Bo Zou, et al. Oncol Lett. 2019 Oct;18(4):4048-4055. PMC6757314, F3

KEGG pathway analysis of the differentially expressed genes in head and neck squamous cell carcinoma. The green diamond in the center represents different KEGG pathways, including ‘protein digestion and absorption’, ‘extracellular matrix-receptor interaction’, ‘drug metabolism’ and the ‘PPAR signaling pathway’. The peripheral red nodes represent the genes enriched in the corresponding pathways. KEGG, Kyoto Encyclopedia of Genes and Genomes.

Text mining of the figure suggests these Homo sapiens genes: COL5A1, COL13A1, PRSS3, XPNPEP2, COL27A1, ATP1A2, COL4A6, IBSP, SLC1A1, LAMA3, COL3A1, FN1, COL1A1, ATP1B4, CHAD, COL4A1, COL22A1, COL11A1, COL6A1, LAMB4, COL10A1, COL4A2, ITGA5, COL12A1, LAMC2, COL1A2, COL2A1, COL7A1, COL5A2, SPP1, COL6A3, COL4A5, LAMA1, MMP1, TNXB, ITGA11, ACOX2, PLIN4, SORBS1, AOX1, SLC27A6, MAOB, FMO2, FABP7, UGT1A10, MGST1, PLIN5, CYP3A5, ADH1C, PPARG, ADIPOQ, CYP2E1, ADH4, AQP7, PCK1, HMGCS2, CYP3A4, ALDH3A1, UGT1A8
